Pathway: tricarboxylic acid cycle
Organism: Shigella sonnei (strain Ss046)

Class: Carbohydrate metabolism

Sub-pathway: oxaloacetate from (S)-malate (quinone route)
Step 1 of 1: Probable malate:quinone oxidoreductase, gene mqo (SSON_2268), UniProt Q3YZZ7, EC 1.1.5.4
  (S)-malate + a quinone = a quinol + oxaloacetate [RHEA:46012]
  Cofactors: FAD
  Evidence for the pathway: by sequence model

Sub-pathway: succinate from succinyl-CoA (ligase route)
Step 1 of 1: Succinate--CoA ligase [ADP-forming] subunit beta, gene sucC (SSON_0679), UniProt Q3Z476, EC 6.2.1.5
  succinyl-CoA + ADP + phosphate => succinate + ATP + CoA [RHEA:17661]
  succinyl-CoA + GDP + phosphate => GTP + succinate + CoA [RHEA:22120]
  Cofactors: Mg(2+)
  Evidence for the pathway: by sequence model
